# Gjb5
Organism: Mus musculus
Protein name: Gap junction beta-5 protein

Ligands in cell-cell communication lists:
- Calcium: listed by MEBOCOST; metabolite channel
- Gjb5 (Gap junction beta-5 protein): listed by NeuronChatDB; Gap-junction-protein